UMP biosynthesis via de novo pathway in Bacillus anthracis

Class: Pyrimidine metabolism

Sub-pathway: (S)-dihydroorotate from bicarbonate
Step 1 of 3: Carbamoyl phosphate synthase small chain, gene carA (BA_4026), UniProt Q81WF1, EC 6.3.5.5
  hydrogencarbonate + L-glutamine + 2 ATP + H2O = carbamoyl phosphate + L-glutamate + 2 ADP + phosphate + 2 H(+) [RHEA:18633]
  L-glutamine + H2O = L-glutamate + NH4(+) [RHEA:15889]
  Function: Small subunit of the glutamine-dependent carbamoyl phosphate synthetase (CPSase). CPSase catalyzes the formation of carbamoyl phosphate from the ammonia moiety of glutamine, carbonate, and phosphate donated by ATP, constituting the first step of 2 biosynthetic pathways, one leading to arginine and/or urea and the other to pyrimidine nucleotides. The small subunit (glutamine amidotransferase) binds and cleaves glutamine to supply the large subunit with the substrate ammonia.
  Evidence for the pathway: by sequence model
Step 1 of 3: Carbamoyl phosphate synthase large chain, gene carB (BA_4025), UniProt Q81WF2, EC 6.3.4.16, 6.3.5.5
  hydrogencarbonate + L-glutamine + 2 ATP + H2O = carbamoyl phosphate + L-glutamate + 2 ADP + phosphate + 2 H(+) [RHEA:18633]
  hydrogencarbonate + NH4(+) + 2 ATP = carbamoyl phosphate + 2 ADP + phosphate + 2 H(+) [RHEA:18029]
  Cofactors: Mg(2+), Mn(2+)
  Evidence for the pathway: by sequence model
Step 2 of 3: Aspartate carbamoyltransferase catalytic subunit, gene pyrB (BA_4028), UniProt Q81WE9, EC 2.1.3.2
  carbamoyl phosphate + L-aspartate = N-carbamoyl-L-aspartate + phosphate + H(+) [RHEA:20013]
  Evidence for the pathway: by sequence model
Step 3 of 3: Dihydroorotase, gene pyrC (BA_4027), UniProt Q81WF0, EC 3.5.2.3
  (S)-dihydroorotate + H2O = N-carbamoyl-L-aspartate + H(+) [RHEA:24296] PMID:27499369
  Cofactors: Zn(2+)
  Function: Catalyzes the reversible cyclization of carbamoyl aspartate to dihydroorotate.
  Evidence for the pathway: by sequence model

Sub-pathway: orotate from (S)-dihydroorotate (NAD(+) route)
Step 1 of 1: Dihydroorotate dehydrogenase B (NAD(+)), catalytic subunit, gene pyrD (BA_4023), UniProt Q81WF4, EC 1.3.1.14
  (S)-dihydroorotate + NAD(+) = orotate + NADH + H(+) [RHEA:13513]
  Cofactors: FMN
  Location: Cytoplasm
  Function: Catalyzes the conversion of dihydroorotate to orotate with NAD(+) as electron acceptor.
Step 1 of 1: Dihydroorotate dehydrogenase B (NAD(+)), electron transfer subunit, gene pyrK (BA_4024), UniProt Q81WF3
  Cofactors: [2Fe-2S] cluster, FAD
  Function: Responsible for channeling the electrons from the oxidation of dihydroorotate from the FMN redox center in the PyrD type B subunit to the ultimate electron acceptor NAD(+).
  Evidence for the pathway: by sequence model

Sub-pathway: UMP from orotate
Step 1 of 2: Orotate phosphoribosyltransferase, gene pyrE (BA_4021), UniProt Q81WF6, EC 2.4.2.10
  orotidine 5'-phosphate + diphosphate = orotate + 5-phospho-alpha-D-ribose 1-diphosphate [RHEA:10380]
  Cofactors: Mg(2+)
  Function: Catalyzes the transfer of a ribosyl phosphate group from 5-phosphoribose 1-diphosphate to orotate, leading to the formation of orotidine monophosphate (OMP).
  Evidence for the pathway: by sequence model
Step 2 of 2: Orotidine 5'-phosphate decarboxylase, gene pyrF (BA_4022), UniProt Q81WF5, EC 4.1.1.23
  orotidine 5'-phosphate + H(+) = UMP + CO2 [RHEA:11596]
  Function: Catalyzes the decarboxylation of orotidine 5'-monophosphate (OMP) to uridine 5'-monophosphate (UMP).
  Evidence for the pathway: by sequence model
